Pentose phosphate pathway in Cupriavidus pinatubonensis (strain JMP 134 / LMG 1197) (Cupriavidus necator (strain JMP 134))

Class: Carbohydrate degradation

Sub-pathway: D-ribose 5-phosphate from D-ribulose 5-phosphate (non-oxidative stage)
Step 1 of 1: Ribose-5-phosphate isomerase A, gene rpiA (Reut_A2068), UniProt Q46ZK1, EC 5.3.1.6
  aldehydo-D-ribose 5-phosphate = D-ribulose 5-phosphate [RHEA:14657]
  Evidence for the pathway: by sequence model

Sub-pathway: D-glyceraldehyde 3-phosphate and beta-D-fructose 6-phosphate from D-ribose 5-phosphate and D-xylulose 5-phosphate (non-oxidative stage)
Step 2 of 3: Transaldolase, gene tal (Reut_A2069), UniProt Q46ZK0, EC 2.2.1.2
  D-sedoheptulose 7-phosphate + D-glyceraldehyde 3-phosphate = D-erythrose 4-phosphate + beta-D-fructose 6-phosphate [RHEA:17053]
  Location: Cytoplasm
  Function: Transaldolase involved in the non-oxidative phase in the pentose phosphate pathway. Catalyzes the reversible conversion of sedoheptulose-7-phosphate and D-glyceraldehyde 3-phosphate into erythrose-4-phosphate and beta-D-fructose 6-phosphate. Transaldolase is important for the balance of metabolites in the pentose-phosphate pathway.
  Evidence for the pathway: by sequence model
